5 reactions in ModelSEED biochemistry, ordered through shared intermediates.

1. rxn45132 | unnamed reaction | NH3 + ETH-NAD adduct => H2O + H+ + ETH-NAD-imine adduct
2. rxn45853 | unnamed reaction | NADPH + O2 + H+ + Ethionamide => H2O + NADP + 1-(2-ethylpyridin-4-yl)-1-(oxo-?4-sulfanylidene)methanamine
3. rxn44000 | unnamed reaction | NADPH + O2 + 1-(2-ethylpyridin-4-yl)-1-(oxo-?4-sulfanylidene)methanamine => H2O + NADP + (2-ethylpyridin-4-yl)(imino)methanesulfinate
4. rxn40591 | unnamed reaction | NADPH + O2 + 2 H+ + (2-ethylpyridin-4-yl)(imino)methanesulfinate => H2O + NADP + Sulfur dioxide + 2-ethyl-4-amidopyridine
5. rxn48273 | unnamed reaction | NAD + 2-ethyl-4-amidopyridine => H2O + ETH-NAD-imine adduct

The MetaCyc pathway above is ethionamide activation.
Classes: Activation; Activation/Inactivation/Interconversion